3-oxoadipate degradation

2 reactions in ModelSEED biochemistry, ordered through shared intermediates.

1. Succinyl-CoA:acetyl-CoA C-acyltransferase (rxn00598): Acetyl-CoA + Succinyl-CoA <=> CoA + 3-Oxoadipyl-CoA. EC 2.3.1.-, 2.3.1.16, 2.3.1.174; dG'0 7.6 +/- 0.7 kcal/mol (eQuilibrator)
2. Succinyl-CoA:3-oxoadipate CoA-transferase (rxn02143): Succinyl-CoA + 3-Oxoadipate <=> Succinate + 3-Oxoadipyl-CoA. EC 2.8.3.6; dG'0 2.8 +/- 1.5 kcal/mol (dGPredictor)

Classes: Mandelate Degradation; Catechol Degradation; Toluene Degradation; Carboxylate Degradation; Aromatic Compound Degradation; Degradation/Utilization/Assimilation

Contained in: catechol degradation III (ortho-cleavage pathway); superpathway of salicylate degradation; aromatic compounds degradation via β-ketoadipate; toluene degradation III (aerobic) (via p-cresol); mandelate degradation to acetyl-CoA; superpathway of aerobic toluene degradation; superpathway of aromatic compound degradation via 3-oxoadipate